TRIM26 (tripartite motif containing 26)
Signalling relations curated in SPIKE. Organism: Homo sapiens.

- Interacts with: UBE2D1 (Y2H) [PMID 19549727]; UBE2D2 (Y2H) [PMID 19549727]; UBE2D3 (Y2H) [PMID 19549727]; HNF1B [PMID 18418350]